Ids (MGI:MGI:96417)
Organism: Mus musculus
Type: Gene Ontology causal activity model

Annotated activities:
- Ids has protein binding; input Sumf2 [physical interaction: PMID 15962010]
- Ids has sulfuric ester hydrolase activity [direct assay: PMID 15962010]